Relations of Homo sapiens CASKIN1 in Comparative Toxicogenomics Database, through Pathway Commons
This database curates links between chemicals and genes. Its gene-to-gene pairs are inferred by rule, often only because both genes are linked to the same chemical, so the cited papers may not show a direct effect.

CASKIN1 has its expression controlled by NOG [PMID 27188386]; TGFB1 [PMID 30165855].
CASKIN1 is affected by 17beta-estradiol [PMID 30165855]; Arsenic [PMID 25304211]; FR900359 [PMID 37730182]; N(alpha)-methyl-L-tryptophan [PMID 31054353]; Resveratrol [PMID 23557933]; aflatoxin B1 [PMID 21641981, 30157460]; benzo[a]pyrene [PMID 27901495, 30157460]; bisphenol A [PMID 31601247]; cadmium atom [PMID 24376830]; cisplatin [PMID 27392435]; dorsomorphin [PMID 27188386]; fulvestrant [PMID 31601247]; lead(0) [PMID 28903495]; mono(2-ethylhexyl) phthalate [PMID 36695872]; phenylmercury acetate [PMID 26272509, 27188386]; sodium arsenite [PMID 29361514, 34032870]; sunitinib [PMID 31533062]; valproic acid [PMID 29154799]; vorinostat [PMID 27188386].